OR8B12 (Homo sapiens): relations recorded in Comparative Toxicogenomics Database
Gene-to-gene relations here were derived automatically, often by joining two papers through a shared chemical. They need not mean that one gene acts on the other.

OR8B12 is affected by CGP 52608 [PMID 28238834]; Resveratrol [PMID 23557933]; aflatoxin B1 [PMID 27153756]; benzo[a]pyrene [PMID 27901495].
OR8B12 is in a complex with RORA.